Gluconeogenesis in Coxiella burnetii (strain RSA 493 / Nine Mile phase I)

Class: Carbohydrate biosynthesis

Member: Phosphoenolpyruvate carboxykinase (ATP), gene pckA (CBU_2092), UniProt Q83A19, EC 4.1.1.49
  oxaloacetate + ATP = phosphoenolpyruvate + ADP + CO2 [RHEA:18617]
  Cofactors: Mn(2+)
  Location: Cytoplasm
  Evidence for the pathway: by sequence model
Member: Glucose-6-phosphate isomerase, gene pgi (CBU_0848), UniProt Q83D91, EC 5.3.1.9
  alpha-D-glucose 6-phosphate = beta-D-fructose 6-phosphate [RHEA:11816]
  Location: Cytoplasm
  Function: Catalyzes the reversible isomerization of glucose-6-phosphate to fructose-6-phosphate.
  Evidence for the pathway: by sequence model
Member: Triosephosphate isomerase, gene tpiA (CBU_1450), UniProt Q83BQ3, EC 5.3.1.1
  D-glyceraldehyde 3-phosphate = dihydroxyacetone phosphate [RHEA:18585]
  Location: Cytoplasm
  Function: Involved in the gluconeogenesis. Catalyzes stereospecifically the conversion of dihydroxyacetone phosphate (DHAP) to D-glyceraldehyde-3-phosphate (G3P).
  Evidence for the pathway: by sequence model
